Reaction: 2-Oxoglutarate + D-Aspartate <-> Oxaloacetate + D-Glutamate (SABIO-RK)

Arabidopsis thaliana: D-amino-acid transaminase (EC 2.6.1.21), DAAT (Q8L493). Source: Cloning and functional characterization of Arabidopsis thaliana D-amino acid aminotransferase--D-aspartate behavior during germination (PMID 18318836).
  D-Aspartate + 2-Oxoglutarate => Oxaloacetate + D-Glutamate; cofactor Pyridoxal phosphate; rate law Michaelis-Menten; recombinant; pH 8, 37 °C; concentration(Pyridoxal phosphate) 5e-05 M, Km(D-Aspartate) 0.0023 M, Vmax 4.167e-05 mol s^-1 g^-1, concentration(2-Oxoglutarate) 0.05 M, concentration(D-Aspartate) 0.0004 to 0.0125 M, concentration(unknown compound) 0.078 mg/ml